B bronchiseptica and T retortaeformis coinfection (SBML model, repository sybila/biodivine-boolean-models) (part 1 of 2)

Publication: PMID 22253585

Co-infections alter the host immune response but how the systemic and local processes at the site of infection interact is still unclear. The majority of studies on co-infections concentrate on one of the infecting species, an immune function or group of cells and often focus on the initial phase of the infection. Here, we used a combination of experiments and mathematical modelling to investigate the network of immune responses against single and co-infections with the respiratory bacterium Bordetella bronchiseptica and the gastrointestinal helminth Trichostrongylus retortaeformis. Our goal was to identify representative mediators and functions that could capture the essence of the host immune response as a whole, and to assess how their relative contribution dynamically changed over time and between single and co-infected individuals. Network-based discrete dynamic models of single infections were built using current knowledge of bacterial and helminth immunology; the two single infection models were combined into a co-infection model that was then verified by our empirical findings. Simulations showed that a T helper cell mediated antibody and neutrophil response led to phagocytosis and clearance of B. bronchiseptica from the lungs. This was consistent in single and co-infection with no significant delay induced by the helminth. In contrast, T. retortaeformis intensity decreased faster when co-infected with the bacterium. Simulations suggested that the robust recruitment of neutrophils in the co-infection, added to the activation of IgG and eosinophil driven reduction of larvae, which also played an important role in single infection, contributed to this fast clearance. Perturbation analysis of the models, through the knockout of individual nodes (immune cells), identified the cells critical to parasite persistence and clearance both in single and co-infections. Our integrated approach captured the within-host immuno-dynamics of bacteria-helminth infection and identified key components that can be crucial for explaining individual variability between single and co-infections in natural populations.

Compartments: extracellular; cytosol

Species
- IS [extracellular]: symbol S_21; fixed. T. retortaeformis Larvae (mouse)
- AP [cytosol]: symbol S_1; initial 0; levels 0-1. Activated phagocytes
- Th1II_TRetortaeformis [cytosol]: symbol S_2; initial 0; levels 0-1. T helper cells subtype I in systemic compartment For more info: http://www.ncbi.nlm.nih.gov/mesh/68006377
- Th1II_Bacterium [cytosol]: symbol S_3; initial 0; levels 0-1. T helper cells subtype I in systemic compartment for Bacterium in co-infection (mouse): http://www.ncbi.nlm.nih.gov/mesh/68006377
- IL12II [cytosol]: symbol S_4; initial 0; levels 0-1. Interleukin 12 in systemic compartment (mouse)
- TrI_Bacterium [cytosol]: symbol S_5; initial 0; levels 0-1. T regulatory cells in lungs/small intestine (mouse): http://www.ncbi.nlm.nih.gov/mesh/68050378
- Th2I_Bacterium [cytosol]: symbol S_6; initial 0; levels 0-1. Th2 cells in lungs/small intestine for Bacterium pathway in co-infection (mouse): http://www.ncbi.nlm.nih.gov/mesh/68006377
- NE_Bacterium [cytosol]: symbol S_7; initial 0; levels 0-1. Recruited neutrophils for Bacterium pathway in co-infection (mouse): http://www.ncbi.nlm.nih.gov/mesh/68009504
- IgA_Bacterium [cytosol]: symbol S_8; initial 0; levels 0-1. Antibody A for B. bronchiseptica for co-infection (mouse)
- DCI_TRetortaeformis [cytosol]: symbol S_9; initial 0; levels 0-1. Dendritic cells in lungs/small intestine for T. retortaeformis pathway in co-infection (mouse): http://www.ncbi.nlm.nih.gov/mesh/68003713
- BC_Bacterium [cytosol]: symbol S_10; initial 0; levels 0-1. B Cells for Bacterium in co-infection (mouse): http://www.ncbi.nlm.nih.gov/mesh/68001402
- EC_TRetortaeformis [cytosol]: symbol S_11; initial 0; levels 0-1. Epithelial cells lungs/intestine (mouse) in the T. retortaeformis infection. For more info: http://www.ncbi.nlm.nih.gov/mesh/68004847
- IFNg_Bacterium [cytosol]: symbol S_12; initial 0; levels 0-1. Interferon gamma in lungs/small intestine for Bacterium pathway in the co-infection (mouse): http://www.ncbi.nlm.nih.gov/mesh/68007371
- Th2I_TRetortaeformis [cytosol]: symbol S_13; initial 0; levels 0-1. Th2 cells in lungs/small intestine in T Retortaeformis pathway in co-infection For more information: http://www.ncbi.nlm.nih.gov/mesh/68018418
- Bb [cytosol]: symbol S_14; initial 0; levels 0-1. respiratory bacterium Bordetella bronchiseptica
- AgAb_Bacterium [cytosol]: symbol S_15; initial 0; levels 0-1. Antigen Antibody complexes in Bacterium pathway of co-infection (mouse) for more information: http://www.ncbi.nlm.nih.gov/mesh/?term=antigen+antibody+complex
- TTSSI [cytosol]: symbol S_16; initial 0; levels 0-1. Type three secretion system in the lungs (mouse)
- EL2 [cytosol]: symbol S_17; initial 0; levels 0-1. recruited eosinophils (mouse) for more info: http://www.ncbi.nlm.nih.gov/mesh/68004804
- Th2II_TRetortaeformis [cytosol]: symbol S_18; initial 0; levels 0-1. Th2 cells in systemic compartment in T Retortaeformis pathway in co-infection For more info: http://www.ncbi.nlm.nih.gov/mesh/68018418
- DCII_TRetortaeformis [cytosol]: symbol S_19; initial 0; levels 0-1. Dendritic cells in systemic compartment for T. retortaeformis pathway in co-infection (mouse): http://www.ncbi.nlm.nih.gov/mesh/68003713
- Th1I_TRetortaeformis [cytosol]: symbol S_20; initial 0; levels 0-1. T helper cells subtype I in lungs/small intestine for T Retortaeformis pathway in coinfection. For more info: http://www.ncbi.nlm.nih.gov/mesh/68006377
- T0 [cytosol]: symbol S_22; initial 0; levels 0-1. Naive T cells (mouse)
- IL10I [cytosol]: symbol S_23; initial 0; levels 0-1. Interleukin 10 in lungs/small intestine (mouse) UniProt AccessionID: P18893
- IFNgII [cytosol]: symbol S_24; initial 0; levels 0-1. Interferon gamma in systemic compartment (mouse) more info: http://www.ncbi.nlm.nih.gov/mesh/68007371
- IL13 [cytosol]: symbol S_25; initial 0; levels 0-1. Interleukin 13 (mouse) UniProt AccessionID: P20109
- TEL [cytosol]: symbol S_26; initial 0; levels 0-1. total eosinophils (mouse) for more info: http://www.ncbi.nlm.nih.gov/mesh/68004804
- PIC [cytosol]: symbol S_27; initial 0; levels 0-1. Pro-inflammatory cytokines (mouse) for more info: http://www.ncbi.nlm.nih.gov/mesh/68016207
- IgG [cytosol]: symbol S_28; initial 0; levels 0-1. Antibody G (mouse)
- BC_TRetortaeformis [cytosol]: symbol S_29; initial 0; levels 0-1. B Cells in the T. retortaeformis pathway of co-infection (mouse): http://www.ncbi.nlm.nih.gov/mesh/68001402
- Cb [cytosol]: symbol S_30; initial 0; levels 0-1. Complement node in Bacterium pathway of co-infection (mouse)
- MPI_Bacterium [cytosol]: symbol S_31; initial 0; levels 0-1. Macrophages in the lungs for Bacterium pathway in co-infection (mouse): http://www.ncbi.nlm.nih.gov/mesh/68008264
- EL [cytosol]: symbol S_32; initial 0; levels 0-1. resident eosinophils (mouse) for more info: http://www.ncbi.nlm.nih.gov/mesh/68004804
- AD [cytosol]: symbol S_33; initial 0; levels 0-1. T. retortaeformis- a gastrointestinal helmith (mouse)
- IL5 [cytosol]: symbol S_34; initial 0; levels 0-1. Interleukin 5 (mouse) UniProt AccessionID: P04401
- Oag [cytosol]: symbol S_35; initial 0; levels 0-1. O-antigen (mouse) for more info: http://www.ncbi.nlm.nih.gov/mesh/68019081
- TNE [cytosol]: symbol S_36; initial 0; levels 0-1. Total neutrophils (mouse): http://www.ncbi.nlm.nih.gov/mesh/68009504
- IgE [cytosol]: symbol S_37; initial 0; levels 0-1. Antibody E (mouse)
- TrII [cytosol]: symbol S_38; initial 0; levels 0-1. T regulatory cells in systemic compartment (mouse) for more info: http://www.ncbi.nlm.nih.gov/mesh/68050378
- Th2II_Bacterium [cytosol]: symbol S_39; initial 0; levels 0-1. Th2 cells in systemic compartment for Bacterium pathway in co-infection (mouse): http://www.ncbi.nlm.nih.gov/mesh/68006377
- IL4I [cytosol]: symbol S_40; initial 0; levels 0-1. Interleukin 4 in the small intestines/lungs (mouse) UniProt AccessionID: P07750
- TTSSII [cytosol]: symbol S_41; initial 0; levels 0-1. Type three secretion system in systemic compartment (mouse)
- IL4II [cytosol]: symbol S_42; initial 0; levels 0-1. Interleukin 4 in systemic compartment (mouse) UniProt AccessionID: P07750
- DP [cytosol]: symbol S_43; initial 0; levels 0-1. Referred to as DNE (dead neutrophils) in Thakar et. al paper
- NE_TRetortaeformis [cytosol]: symbol S_44; initial 0; levels 0-1. Recruited neutrophils for T. Retortaeformis pathway in co-infection (mouse): http://www.ncbi.nlm.nih.gov/mesh/68009504
- PH [cytosol]: symbol S_45; initial 0; levels 0-1. Represents pH Phagocytosis (mouse) in coninfection for more info: http://www.ncbi.nlm.nih.gov/mesh/68010587 PH protein in the Drosophila segmentation model (2013)
- EC_Bacterium [cytosol]: symbol S_46; initial 0; levels 0-1. Epithelial cells lungs/intestine (mouse) in the B. Bronchiseptica infection. For more info: http://www.ncbi.nlm.nih.gov/mesh/68004847
- IgA_TRetortaeformis [cytosol]: symbol S_47; initial 0; levels 0-1. Antibody A for T. Retortaeformis pathway in co-infection (mouse): Composed of 2 IGH chains: http://www.ncbi.nlm.nih.gov/gene/3492 4 IGL chains:
- IFNgI [cytosol]: symbol S_48; initial 0; levels 0-1. Interferon gamma in lungs/small intestine (mouse)
- Th1I_Bacterium [cytosol]: symbol S_49; initial 0; levels 0-1. T helper cells subtype I in lungs/small intestine for co-infection (mouse): http://www.ncbi.nlm.nih.gov/mesh/68006377
- IgG_Bacterium [cytosol]: symbol S_50; initial 0; levels 0-1. Antibody G in Bacterium pathway of Co-infection For more info: http://www.ncbi.nlm.nih.gov/mesh/68007074
- DCI_Bacterium [cytosol]: symbol S_51; initial 0; levels 0-1. Dendritic cells in lungs/small intestine for Bacterium pathway in co-infection (mouse): http://www.ncbi.nlm.nih.gov/mesh/68003713
- DCII_Bacterium [cytosol]: symbol S_52; initial 0; levels 0-1. Dendritic cells in systemic compartment for Bacterium pathway in co-infection (mouse): http://www.ncbi.nlm.nih.gov/mesh/68003713
- IL10I_Bacterium [cytosol]: symbol S_53; initial 0; levels 0-1. Interleukin 10 in lungs/small intestine for Bacterium pathway in co-infection (mouse): UniProt AccessionID: P18893

Logical rules
- AP [cytosol]: level 1 if S_50 = 1 and S_30 = 1 and S_31 = 1 and S_49 = 1 and S_14 = 1 or S_15 = 1 and S_31 = 1 and S_49 = 1 and S_14 = 1; otherwise 0
   inputs: MPI_Bacterium [cytosol] (activates), IgG_Bacterium [cytosol] (activates), Bb [cytosol] (activates), Th1I_Bacterium [cytosol] (activates), Cb [cytosol] (activates), AgAb_Bacterium [cytosol] (activates)
   Bb, MPI_Bacterium, Th1I_Bacterium in conjunction with Cb and IgG_Bacterium positively regulate AP [1]. Bb, MPI_Bacterium, Th1I_Bacterium in conjunction with AgAb_Bacterium positively regulate AP [1].
- Th1II_TRetortaeformis [cytosol]: level 1 if S_19 = 1 and S_22 = 1 and S_4 = 1 and S_19 = 1; otherwise 0
   inputs: IL12II [cytosol] (activates), DCII_TRetortaeformis [cytosol] (activates), T0 [cytosol] (activates)
   DCII_TRatearformis and IL12II and T0 in conjunction positively regulate Th1II_TRetortaeformis [1]
- Th1II_Bacterium [cytosol]: level 1 if S_52 = 1 and S_4 = 1 and S_22 = 1; otherwise 0
   inputs: DCII_Bacterium [cytosol] (activates), IL12II [cytosol] (activates), T0 [cytosol] (activates)
   DCII_Bacterium in conjunction with T0 and IL12II activate Th1II_Bacterium [1].
- IL12II [cytosol]: level 1 if S_19 = 1 and S_22 = 1 and not (S_42 = 1) or S_52 = 1 and S_22 = 1 and not (S_42 = 1); otherwise 0
   inputs: DCII_Bacterium [cytosol] (activates), IL4II [cytosol] (inhibits), DCII_TRetortaeformis [cytosol] (activates), T0 [cytosol] (activates)
   DCII_TRatearformis in conjunction with T0 positively regulates IL12II [1]. DCII_Bacterium and T0 in conjunction positively regulate IL2II [1]. IL4II negatively regulates IL12II [1].
- TrI_Bacterium [cytosol]: level 1 if S_38 = 1; otherwise 0
   inputs: TrII [cytosol] (activates)
   TrII positively regulates TrI_Bacterium [1].